# Osteomodulin (gene OMD, UniProt Q99983, HMDBP10801, locus 9q22.31); also called KSPG osteomodulin, Keratan sulfate proteoglycan osteomodulin, OSAD, Osteoadherin

Organism: Homo sapiens
Location: Secreted; extracellular space; extracellular matrix
General function: Involved in protein binding
Specific function: May be implicated in biomineralization processes. Has a function in binding of osteoblasts via the alpha(V)beta(3)- integrin
Domains: LRRNT (PF01462), LRR_1 (PF00560)

## Associated metabolites
Keratan

## Gene Ontology
Function: binding; protein binding

## References
PMID 15489334, PMID 15164053, PMID 12975309, PMID 14551184